Text mining of the figure suggests these Homo sapiens genes: ALAS2, FECH, PPOX, CPOX, ALAD, UROS, UROD

Caption: Heme biosynthetic pathway and multisystemic manifestations in EPP and XLP. In EPP, biallelic variants in FECH lead to the deficiency of ferrochelatase, the last enzyme of the heme-biosynthetic pathway, resulting in the accumulation of protoporphyrin IX. In X-linked protoporphyria, gain-of-function variants in ALAS2 result in the accumulation of protoporphyrin despite the normal ferrochelatase activity. Abbreviations: EPP, erythropoietic protoporphyria; FECH, ferrochelatase; XLP, X-linked protoporphyria
Paper: Liver involvement in a large cohort of patients with erythropoietic protoporphyria or X-linked protoporphyria. Cynthia Levy, et al. Hepatol Commun. 2025 Mar;9(3). PMC11841850, F1
Pathway figure: Heme biosynthetic pathway and multisystemic manifestations in EPP and XLP
